AMP biosynthesis via salvage pathway in Shewanella sp. (strain MR-4)

Class: Purine metabolism

Sub-pathway: AMP from ADP
Step 1 of 1: Adenylate kinase, gene adk (Shewmr4_2249), UniProt Q0HHZ7, EC 2.7.4.3
  AMP + ATP = 2 ADP [RHEA:12973]
  Location: Cytoplasm
  Function: Catalyzes the reversible transfer of the terminal phosphate group between ATP and AMP. Plays an important role in cellular energy homeostasis and in adenine nucleotide metabolism.
  Evidence for the pathway: by sequence model

Sub-pathway: AMP from adenine
Step 1 of 1: Adenine phosphoribosyltransferase, gene apt (Shewmr4_2255), UniProt Q0HHZ1, EC 2.4.2.7
  AMP + diphosphate = 5-phospho-alpha-D-ribose 1-diphosphate + adenine [RHEA:16609]
  Location: Cytoplasm
  Function: Catalyzes a salvage reaction resulting in the formation of AMP, that is energically less costly than de novo synthesis.
  Evidence for the pathway: by sequence model
